trehalose degradation I (low osmolarity)

Organism: Escherichia coli K-12 MG1655
Source: EcoCyc 27.1

Identifier: TREDEGLOW-PWY
Pathway class: Trehalose Degradation
Linked pathways: β-D-glucose 6-phosphate -> pentose phosphate pathway (oxidative branch) I -> glycolysis I (from glucose 6-phosphate); α,α-trehalose 6-phosphate -> an [HPr protein]-Nπ-phospho-L-histidine [in] + α,α-trehalose [out] => α,α-trehalose 6-phosphate [in] + an [HPr]-L-histidine [in]
Evidence: experimental
References: PMID 6370169

Summary:
While E. coli only synthesizes trehalose under conditions of high osmolarity, it can degrade the sugar under conditions of both low and high osmolarity and can utilize it as the sole carbon source. Different pathways are employed under different osmolarity conditions.

The cell only synthesizes trehalose under high-osmolarity conditions. Therefore, the only source of trehalose under low-osmolarity conditions is external. Utilization of trehalose is induced by the presence of trehalose in the medium. Trehalose is imported into the cell by the trehalose-specific PTS enzyme II, which is composed of the EIIAGlc of the glucose PTS and a trehalose-specific EIITre. Trehalose is phosphorylated during transport and enters the cytoplasm as trehalose-6-phosphate.

The resulting trehalose-6-phosphate is then hydrolyzed by trehalose-6-phosphate hydrolase, yielding glucose and glucose-6-phosphate. The free glucose is phosphorylated further by glucokinase into a second molecule of glucose-6-phosphate, and both glucose-6-phosphate moieties enter glycolysis [PMID 6370169, 7608078, 8083158].

Reaction steps:
1. α,α-trehalose 6-phosphate + H2O => D-glucopyranose 6-phosphate + D-glucopyranose (EC 3.2.1.93; TRE6PHYDRO-RXN)
   enzyme: trehalose-6-phosphate hydrolase, encoded by treC (b4239); Km α,α-trehalose 6-phosphate 6000 µM; evidence: experimental, PMID 8083158. Note: The enzyme does not utilize trehalose, sucrose, maltose, isomaltose or maltodextrins as substrates [PMID 8083158].
2. D-glucopyranose + ATP => D-glucopyranose 6-phosphate + ADP + H+ (EC 2.7.1.1, 2.7.1.2; GLUCOKIN-RXN)
   enzyme: glucokinase, encoded by glk (b2388); inhibited by D-glucosamine, phosphoenolpyruvate (competitive), N-acetyl-β-D-glucosamine; Km ATP 3760 µM, D-glucopyranose 780 µM; evidence: experimental, PMID 9023215, 14103281, 1097393. Note: The enzyme has weak activity towards mannose and galactose and no activity towards fructose [PMID 9023215].  Phosphoenolpyruvate was shown to inhibit purified, recombinant glucokinase competitively with respect to ATP, with a Ki value of 0.1 mM [PMID 17307338].

Genes (2): treC, glk
